Regulated entity: BRMS1
Type: protein
Organism: Homo sapiens
Identifier: Q9HCU9
Protein name: Breast cancer metastasis-suppressor 1

Curated causal relations that act on it:
CSNK2A1 (Casein kinase II subunit alpha) destabilizes BRMS1 by phosphorylation at Ser30 (MNGEEEEsEEERSGS).
  Evidence (PMID 26980766; in vitro): We show that BRMS1 is posttranslationally regulated by TNF-induced casein kinase 2 catalytic subunit (CK2α') phosphorylation of nuclear BRMS1 on serine 30 (S30), resulting in 14-3-3ε-mediated nuclear exportation, increased BRMS1 cytosolic expression, and ubiquitin-proteasome-induced BRMS1 degradation.

SPOP (Speckle-type POZ protein) down-regulates the quantity of BRMS1 by ubiquitination.
  Evidence (PMID 22085717; Homo sapiens, HEK-293 cell): Intriguingly, BRMS1 turns out to be a potent substrate that is ubiquitinated by the Cul3-SPOP complex. Knockdown of SPOP increases the level of BRMS1 protein and represses the expression of BRMS1 repressive target genes such as OPN and uPA in breast cancer cells.